PKZ-mediated signaling pathway
The Fish-Specific Protein Kinase (PKZ) Initiates Innate Immune Responses via IRF3- and ISGF3-Like Mediated Pathways. Xiaowen Xu, et al. Front Immunol. 2019;10:582. PMC6447671, F8

Schematic representation of PKZ-mediated signaling pathway. In response to DNA infection, PKZ-mediated IFN signaling pathway is activated. PKZ interacts with the mediators of IRF3-dependent and ISGF3-like dependent signaling pathways and phosphorylates IRF3 and STAT2, and thus helps induce immune responses.

Automatic matches of the figure's words to Homo sapiens gene names (unchecked): IRF9, IRF3, ZDHHC1
Automatic matches of the figure's words to Mus musculus gene names (unchecked): Irf9, Irf3, Zdhhc1
